Candidate Homo sapiens genes, from OCR of the figure and alias matching: PAM, LRIT1, SHCBP1, LYST, MPEG1, MAX

Caption: Biosynthetic pathway of anthocyanin in purple petals of P and white petals of W. Gene expression in the heatmaps was scaled using FPKM values; metabolite heatmaps were constructed based on the relative content of metabolites; red metabolites indicate upregulation, while green metabolites indicate downregulation
Paper: Unraveling the Anthocyanin Regulatory Mechanisms of White Mutation in Verbena stricta by Integrative Transcriptome and Metabolome Analysis. Shengyue Chai, et al. Genes (Basel). 2024 Dec;15(12). PMC11675223, F6
Pathway figure: Biosynthetic pathway of anthocyanin in purple petals of P and white petals of W
